A KEGG ortholog group

The ortholog described above: late transcription unit B protein
KEGG ortholog K08275
Symbol: ltuB
